Ortholog: MarR family transcriptional regulator, protease production regulatory protein HPr
KEGG ortholog K09682
Symbol: hpr

[Functional classification]
KEGG Orthology (KO) > Brite Hierarchies > Protein families: genetic information processing > Transcription factors
Transcription factors > Prokaryotic type > Helix-turn-helix > MarR family

[Genes in model organisms]
Bacillus subtilis subsp. subtilis 168: hpr

[Cross-references]
COG: COG1846

[References]
Perego M and Hoch JA. Sequence analysis and regulation of the hpr locus, a regulatory gene for protease production and sporulation in Bacillus subtilis. J Bacteriol 170:2560-7 (1988) PMID:3131303
Kallio PT et al. The transition state regulator Hpr of Bacillus subtilis is a DNA-binding protein. J Biol Chem 266:13411-7 (1991) PMID:1906467
